23 reactions in ModelSEED biochemistry, ordered through shared intermediates.

1. Chorismate => Pyruvate + 4-Hydroxybenzoate
  chorismate pyruvate-lyase (4-hydroxybenzoate-forming), rxn00966; EC 4.1.3.40
2. ATP + H+ + 4-Hydroxybenzoate <=> PPi + 4-hydroxybenzoyl-adenylate
  unnamed reaction, rxn44073
3. ACP + 4-hydroxybenzoyl-adenylate <=> AMP + H+ + 4-Hydroxybenzoyl-pks15
  unnamed reaction, rxn47477
4. 18 NADPH + 27 H+ + 9 Malonyl-CoA + 4-Hydroxybenzoyl-pks15 <=> 9 H2O + 18 NADP + 9 CoA + 9 CO2 + 4-hydroxyphenylnonadecanoyl-PKS15
  unnamed reaction, rxn42040; EC 2.3.1.261
5. H2O + 4-hydroxyphenylnonadecanoyl-PKS15 <=> H+ + ACP + 19-(4-hydroxyphenyl)nonadecanoate
  unnamed reaction, rxn48373
6. ATP + H+ + 19-(4-hydroxyphenyl)nonadecanoate <=> PPi + 19-(4-hydroxyphenyl)nonadecanoyl adenylate
  unnamed reaction, rxn42738
7. ACP + 19-(4-hydroxyphenyl)nonadecanoyl adenylate <=> AMP + H+ + 19-4-hydroxyphenyl-nonadecanoyl-PpsAE
  unnamed reaction, rxn42056
8. 5 NADPH + 10 H+ + 3 Malonyl-CoA + 19-4-hydroxyphenyl-nonadecanoyl-PpsAE <=> 2 H2O + 5 NADP + 5 CoA + 5 CO2 + C37-phenolcarboxyphthiodiolenone-PpsAE
  unnamed reaction, rxn43263; EC 2.3.1.cs
9. H2O + C37-phenolcarboxyphthiodiolenone-PpsAE <=> H+ + ACP + (4E,9R,11R)-9,11-dihydroxy-29-(4-hydroxyphenyl)-2,4-dimethyl-3-oxononacos-4-enoate
  unnamed reaction, rxn48428
10. H+ + (4E,9R,11R)-9,11-dihydroxy-29-(4-hydroxyphenyl)-2,4-dimethyl-3-oxononacos-4-enoate => CO2 + (4E,9R,11R)-9,11-dihydroxy-29-(4-hydroxyphenyl)-4-methylnonacos-4-en-3-one
  unnamed reaction, rxn43571
11. NADPH + H+ + (4E,9R,11R)-9,11-dihydroxy-29-(4-hydroxyphenyl)-4-methylnonacos-4-en-3-one => NADP + (4S,9R,11R)-9,11-dihydroxy-29-(4-hydroxyphenyl)-4-methylnonacosan-3-one
  unnamed reaction, rxn40555; EC 1.1.1.M10; dG'0 -14.7 +/- 0.5 kcal/mol (eQuilibrator)
12. NADP + (3R,4S,9R,11R)-29-(4-hydroxyphenyl)-4-methylnonacosane-3,9,11-triol <=> NADPH + H+ + (4S,9R,11R)-9,11-dihydroxy-29-(4-hydroxyphenyl)-4-methylnonacosan-3-one
  unnamed reaction, rxn44369; dG'0 6.4 +/- 0.3 kcal/mol (eQuilibrator)
13. NADP + (3R,4S,9R,11R)-27-(4-hydroxyphenyl)-4-methylheptacosane-3,9,11-triol <=> NADPH + H+ + (4S,9R,11R)-9,11-dihydroxy-27-(4-hydroxyphenyl)-4-methylheptacosan-3-one
  unnamed reaction, rxn40641; EC 1.1.1.M11; dG'0 6.4 +/- 0.3 kcal/mol (eQuilibrator)
14. S-Adenosyl-L-methionine + (3R,4S,9R,11R)-29-(4-hydroxyphenyl)-4-methylnonacosane-3,9,11-triol <=> S-Adenosyl-homocysteine + H+ + (3R,4S,9R,11R)-29-(4-hydroxyphenyl)-3-methoxy-4-methylnonacosane-9,11-diol
  unnamed reaction, rxn45628
15. S-Adenosyl-L-methionine + (3R,4S,9R,11R)-27-(4-hydroxyphenyl)-4-methylheptacosane-3,9,11-triol <=> S-Adenosyl-homocysteine + H+ + (3R,4S,9R,11R)-27-(4-hydroxyphenyl)-3-methoxy-4-methylheptacosane-9,11-diol
  unnamed reaction, rxn46482
16. ATP + H+ + 17-(4-hydroxyphenyl)heptadecanoate <=> PPi + 17-(4-hydroxyphenyl)heptadecanoyl adenylate
  unnamed reaction, rxn40956
17. ACP + 17-(4-hydroxyphenyl)heptadecanoyl adenylate <=> AMP + H+ + 17-4-hydroxyphenylheptadecanoyl-PpsAE
  unnamed reaction, rxn42924
18. 5 NADPH + 10 H+ + 3 Malonyl-CoA + 17-4-hydroxyphenylheptadecanoyl-PpsAE <=> 2 H2O + 5 NADP + 5 CoA + 5 CO2 + phenolcarboxyphthiodiolenone-PpsAE-PKS
  unnamed reaction, rxn46129
19. H2O + phenolcarboxyphthiodiolenone-PpsAE-PKS <=> H+ + ACP + (4E)-9,11-dihydroxy-27-(4-hydroxyphenyl)-2,4-dimethyl-3-oxoheptacos-4-enoate
  unnamed reaction, rxn43789
20. H+ + (4E)-9,11-dihydroxy-27-(4-hydroxyphenyl)-2,4-dimethyl-3-oxoheptacos-4-enoate => CO2 + (4E,9R,11R)-9,11-dihydroxy-27-(4-hydroxyphenyl)-4-methylheptacos-4-en-3-one
  unnamed reaction, rxn42098
21. NADPH + H+ + (4E,9R,11R)-9,11-dihydroxy-27-(4-hydroxyphenyl)-4-methylheptacos-4-en-3-one => NADP + (4S,9R,11R)-9,11-dihydroxy-27-(4-hydroxyphenyl)-4-methylheptacosan-3-one
  unnamed reaction, rxn47045; dG'0 -14.7 +/- 0.5 kcal/mol (eQuilibrator)
22. 16 NADPH + 24 H+ + 8 Malonyl-CoA + 4-Hydroxybenzoyl-pks15 <=> 8 H2O + 16 NADP + 8 CoA + 8 CO2 + 4-hydroxyphenylheptadecanoyl-PKS15
  unnamed reaction, rxn43661
23. H2O + 4-hydroxyphenylheptadecanoyl-PKS15 <=> H+ + ACP + 17-(4-hydroxyphenyl)heptadecanoate
  unnamed reaction, rxn46834

The MetaCyc pathway above is phenolphthiocerol biosynthesis.
Classes: Fatty Acid and Lipid Biosynthesis
Contains: 4-hydroxybenzoate biosynthesis II (bacteria)